Organism: Bos taurus
Type: enzyme
General function: Inorganic ion transport and metabolism
Specific function: Pore-forming (alpha) subunit of voltage-gated rapidly inactivating A-type potassium channels. May contribute to I(To) current in heart and I(Sa) current in neurons. Channel properties are modulated by interactions with other alpha subunits and with regulatory subunits (By similarity).

Associated metabolites:
Potassium

Pathways:
Muscle/Heart Contraction (SMP0119378)

Protein: Potassium voltage-gated channel subfamily D member 1 (gene KCND1, UniProt Q52PG9, BMDBP02673)